Relations of Homo sapiens LINC00882 in Comparative Toxicogenomics Database, through Pathway Commons

LINC00882 is affected by 4,4'-sulfonyldiphenol [PMID 31601247]; rotenone [PMID 29955902].